iECO111_1330: Extracellular exchange
Organism: Escherichia coli O111:H- str. 11128
384 reactions.

Boundary reactions, extracellular space, leaves the system: Citrate; Chloramphenicol; CMP; Core oligosaccharide lipid A; Core oligosaccharide lipid A diphosphate; Coprogen; Coprogen unloaded (no Fe(III)); L-Carnitine; D-Carnitine; Gamma-butyrobetaine; Cytosine; GDP; Cu+; D-Gluconate; D-Glucarate; D-Glucuronate; D-Glucuronate 1-phosphate; Hydrogen cyanide; L-Glutamine; L-Glutamate; Cyanate; Glycine; D-Glyceraldehyde; D-Cysteine; Glycine betaine; Glycerol; (R)-Glycerate; Glycerol 2-phosphate; Glycerol 3-phosphate; Glycolate; GMP; Guanosine; Oxidized glutathione; (R)-Propane-1,2-diol; (S)-Propane-1,2-diol; 1,4-alpha-D-glucan; 1,5-Diaminopentane; 2',3'-Cyclic AMP; 2',3'-Cyclic CMP; 2',3'-Cyclic GMP; 2',3'-Cyclic UMP; Reduced glutathione; GTP; Guanine; 2,3-diaminopropionate; Meso-2,6-Diaminoheptanedioate; Hydrogen; L-Cysteine; Hydrogen peroxide; 2-Dehydro-3-deoxy-D-gluconate; 3,4-Dihydroxyphenylacetaldehyde; 3 AMP; Hydrogen sulfide; Hepta-acylated core oligosaccharide lipid A (E. coli); 3 CMP; Cytidine; Guanosine 3 phosphate; 3-hydroxycinnamic acid; 3-Hydroxypropanoate; 3-(3-hydroxy-phenyl)propionate; Hepta-acylated KDO(2)-lipid (A); Hexadecanoate (n-C16:0); Hexadecenoate (n-C16:1); Mercury charged 2; L-Histidine; L-Homoserine; 3 UMP; 4-Aminobutanoate; 4-Hydroxyphenylacetaldehyde; Hexanoate (n-C6:0); 5-Dehydro-D-gluconate; Deoxyadenosine; 5-Methylthio-D-ribose; L-alanine-D-glutamate; L-alanine-D-glutamate-meso-2,6-diaminoheptanedioate; Hypoxanthine; DAMP; L-alanine-D-glutamate-meso-2,6-diaminoheptanedioate-D-alanine; L-alanine-L-glutamate; Acetate; Decanoate (n-C10:0); Acetoacetate; Acetaldehyde; L-Idonate; DCMP; L-Isoleucine; IMP; N-Acetyl-D-galactosamine; Indole; Deoxycytidine; Myo-Inositol; Inosine; N-Acetyl-D-galactosamine 1-phosphate; N-Acetyl-D-glucosamine; N-Acetyl-D-glucosamine 1-phosphate; N-Acetyl-D-mannosamine; N-Acetylmuramate; Isethionic acid; KDO(2)-lipid IV(A); D-Lactate; N-Acetylneuraminate; 4-Amino-4-deoxy-L-arabinose modified core oligosaccharide lipid A; Dodecanoate (n-C12:0); O-Acetyl-L-serine; Adenine; L-Lactate; Lactose; L-Leucine; DGMP; KDO(2)-lipid (A); Adenosine; Deoxyguanosine; Adenosylcobalamin; Silver; Cold adapted KDO(2)-lipid (A); Lipoate; L-Lysine; L-Lyxose; Agmatine; 2-Oxoglutarate; Beta-Alanine; D-Malate; Dihydroxyacetone; L-Malate; Maltose; D-Alanine; L-Alanine; Maltohexaose; D-Alanyl-D-alanine; DIMP C10H12N4O7P; D-Allose; Allantoin; AMP; N-Acetyl-D-glucosamine(anhydrous)N-Acetylmuramic acid; Maltopentaose; Maltotriose; Maltotetraose; D-Mannose; D-Mannose 6-phosphate; 2(alpha-D-Mannosyl)-D-glycerate; Melibiose; L-Arabinose; Arbutin; Aerobactin minus Fe3; Methanol; Deoxyinosine; D-Methionine; L-Methionine; L-methionine-R-sulfoxide; L-Methionine Sulfoxide.

Boundary reactions, extracellular space, leaves the system: Aerobactin; L-Arginine; L-Ascorbate; L-Asparagine; Arsenite; Minocycline; L-Aspartate; Myo-Inositol hexakisphosphate; Biotin; Dimethyl sulfide; Butyrate (n-C4:0); Butanesulfonate; S-Methyl-L-methionine; D-Mannitol; Dimethyl sulfoxide; Cobinamide; Cadmium; Methanesulfonate; Nitrous oxide; Nicotinate; Cys Gly; Dopamine; Choline; N,N'-diacetylchitobiose; NMN; Nitric oxide; Nitrite; Doxorubicin; Nitrate; DTMP; Novobiocin; (O16 antigen)x4 core oligosaccharide lipid A; DUMP; Deoxyuridine; Superoxide anion; Octadecanoate (n-C18:0); Urea; (enterobacterial common antigen)x4 core oligosaccharide lipid A; Uridine; Octadecenoate (n-C18:1); Octanoate (n-C8:0); Ornithine; L-Valine; Phosphoethanolamine KDO(2)-lipid (A); Xanthine; Xanthosine 5'-phosphate; Xanthosine; Orotate; Phenylacetaldehyde; Phenethylamine; L-Phenylalanine; Protoheme; D-Xylose; L-Xylulose; (R)-Pantothenate; Propionate (n-C3:0); Propanal; Enterochelin; Phenylpropanoate; Phosphonate; L-Proline; L-Prolinylglycine; Psicoselysine; Ethanolamine; O-Phospho-L-serine; Putrescine; Pyridoxamine; Ethanesulfonate; Pyridoxal; Pyridoxine; Pyruvate; Quinate; Alpha-D-Ribose 5-phosphate; Rifampin; D-Ribose; L-Rhamnose; D-Sorbitol; Ethanol; D-Serine; L-Serine; Shikimate; Sulfur dioxide; Sulfite; D-Fructose 6-phosphate; Spermidine; Succinate; Sucrose; Sulfoacetate; D-tartrate; L-tartrate; Formaldehyde; Taurine; Thiocyanate; Thiamin; L-Threonine; L-Threonine O-3-phosphate; Thymine; Thymidine; Fe(III)dicitrate; Trimethylamine; Trimethylamine N-oxide; Trehalose; Ferric 2,3-dihydroxybenzoylserine; Fe(III)hydroxamate; L-Tryptophan; Thiosulfate; Tetradecanoate (n-C14:0); Tetradecenoate (n-C14:1); Tetracycline; Tyramine; L-Tyrosine; Fe(III)hydoxamate, unloaded; Phosphotyrosine; UDP-N-acetyl-D-glucosamine; UDP-N-acetyl-D-galactosamine; UDPglucose; UDPgalactose; Ferrichrome; UDP-D-glucuronate; UMP; Uracil; Ferrichrome minus Fe(III); Fe-enterobactin; Generic ferrioxamine-Fe-III; Ferroxamine minus Fe(3); Formate; D-Fructose; Fructoselysine; D-Fructuronate; L-Fucose; Fumarate; Fusidic acid; D-Glucose 1-phosphate; Sn-Glycero-3-phosphocholine; Sn-Glycero-3-phosphoethanolamine; Glycerophosphoglycerol; Sn-Glycero-3-phospho-1-inositol; Glycerophosphoserine; D-Glucose 6-phosphate; D-Galactose; Beta D-Galactose; Alpha-D-Galactose 1-phosphate; D-Galactarate; D-Galactonate; L-Galactonate; Galactitol; D-Galacturonate; D-Glucosamine; D-Glucosamine 6-phosphate; Salmochelin-SX.

Boundary reactions, extracellular space, leaves the system: 2-Aminoethylphosphonate; Phenylacetic acid; Penicillin G; Ferrioxamine-B; Tricarballylate; Trithionate; 4-Hydroxy-L-threonine; Ferrioxamine-B-fe; 4-Hydroxyphenylacetate; Ferrioxamine-E-fe; Ferrioxamine-E; 2-3-dihydroxybenzoylserine trimer; 4-Aminobenzoate; Tetrathionate; Cis-Aconitate; Salmochelin-S4; D-Tagatose; Isocitrate; Phosphoenolpyruvate; Oxaloacetate; Salmochelin-S2-Fe-III; O-antigen-x20-core-oligosaccharide-lipid-A; L Cystine; Residual-atoms-of-reaction-DMBZIDSYN; 2-3-dihydroxybenzoylserine trimer-Fe-III; Ferrioxamine-G-fe; Deoxyribose; Salmochelin-S2; Salmochelin-S4-Fe-III; D-Glycerate 2-phosphate; Formamide; Membrane LPS mixture; N Ribosylnicotinamide; Aminoimidazole-riboside; 1-deoxy-D-xylulose; 3-Phospho-D-glycerate; Undecaprenyl diphosphate galactose-rhamnose-mannose-abequose; R R 2 3 Butanediol C4H10O2; Diacetyl C4H6O2; Ribitol; Cellobiose; Undecaprenyl diphosphate galactose-rhamnose-mannose-abequose-acetyl; L-gulonate; Ferrioxamine-G; Salicin; Benzoate; 1,3-Propanediol; D-Arabitol; Iron; KO-KDO-LIPID A; 3 Hydroxyphenylacetic acid; D Galactosamine; 4 Hydroxyphenylacetic acid; 3 Nitrotyramine; 6 Aminopenicillanic acid; Raffinose; O6 antigen x4 core oligosaccharide lipid A; D Arabinose.

Boundary reactions, extracellular space, both ways: Chloride; CO2; Co2+; D-Glucose; Copper; H+; H2O; Potassium; Magnesium; Manganese; Molybdate; Calcium; Cob(I)alamin; Sodium; Ammonium; Nickel; O2; Phosphate; Zinc; Selenate; Selenite; Sulfate; Fe2+; Iron (Fe3+); Tungstate.

Boundary reactions, extracellular space, closed by default: Chitobiose.